# BPI fold-containing family B
KEGG ortholog K25376
Symbol: BPIFB, LPLUNC

[Functional classification]
  KEGG Orthology (KO) > Not Included in Pathway or Brite > Unclassified: signaling and cellular processes > Others

[Genes in model organisms]
  Homo sapiens (human): BPIFB6, BPIFB4, BPIFB3, BPIFB2, BPIFB1
  Mus musculus (house mouse): Bpifb6, Bpifb1, Bpifb3, Bpifb4, Bpifb2
  Rattus norvegicus (rat): Bpifb2, Bpifb6, Bpifb3, Bpifb4, Bpifb1

[Cross-references]
  TC: 1.C.40.1

[References]
  Mulero JJ et al. Three new human members of the lipid transfer/lipopolysaccharide binding protein family (LT/LBP). Immunogenetics 54:293-300 (2002) doi:10.1007/s00251-002-0467-3
  Hou J et al. Identification of a novel left-right asymmetrically expressed gene in the mouse belonging to the BPI/PLUNC superfamily. Dev Dyn 229:373-9 (2004) doi:10.1002/dvdy.10450
